CHST12: pathway-derived functional interactions
Reactome functional interaction network. Organism: Homo sapiens.

CHST12 acts on [catalysis] BCAN, BGN, CSPG4, CSPG5, DCN, NCAN, VCAN.